Possible Homo sapiens genes, matched automatically to the figure's text: SIRT6, JAK2, STAT3

Caption: SIRT6 also attenuates NF-κB signaling via histone H3K9 deacetylation at the chromatin level. SIRT6 suppresses the high-fat diet (HFD)-, LPS-, and IL-6-induced I-κ kinase (IKK)-nuclear factor-κB (NF-κB) pathway and Janus activating kinase 2 (JAK2)-signal transducer and activator of transcription 3 (STAT3) pathway, resulting in reduced M1 macrophage polarization and macrophage migration. Additionally, SIRT6 deacetylates pyruvate kinase M2 (PKM2), preventing STAT3 from phosphorylation.
Paper: Sirtuins and Type 2 Diabetes: Role in Inflammation, Oxidative Stress, and Mitochondrial Function. Munehiro Kitada, et al. Front Endocrinol (Lausanne). 2019;10:187. PMC6445872, F5
Pathway figure: SIRT6 also attenuates NFKB signaling via histone H3K9 deacetylation at the chromatin level
